Automatic matches of the figure's words to Homo sapiens gene names (unchecked): RASA1

Caption: Redox cofactors in the metabolic pathway for d-xylose fermentation. d-Xylose is converted to d-xylulose through an NADPH-utilizing reductase and NAD+-utilizing dehydrogenase. d-Xylulose is then phosphorylated to the pentose phosphate intermediate d-xylulose 5-phosphate (X5P). The products of the pentose phosphate pathway are fructose-6-phosphate (F6P) and GAP. GAP is reduced through an NADP-GAPDH, encoded by GDP1, or by the endogenous NAD-GAPDH, depending on cofactor availability. In the following reactions involving an NADH requiring alcohol dehydrogenase, equimolar amounts of CO2 and ethanol are derived. A competing pathway for NADP+ is the oxidative part of the pentose phosphate pathway. Glucose-6-phosphate (G6P) is derived from fructose-6-phosphate and can enter the oxidative part of the pentose phosphate pathway through G6PDH, which is encoded by the ZWF1 gene. G6P is oxidized, thereby generating NADPH and CO2. The deletion of ZWF1 prevents this reaction.
Paper: Engineering Redox Cofactor Regeneration for Improved Pentose Fermentation in Saccharomyces cerevisiae. Ritva Verho, et al. Appl Environ Microbiol. 2003 Oct;69(10):5892-5897. PMC201209, F1
Pathway figure: Redox cofactors in the metabolic pathway for d-xylose fermentation
